MNXR134168: carbamate kinase

Reaction: carbamoyl phosphate (MNXM138) + dADP (MNXM735047) = dATP (MNXM286) + carbamate (MNXM742)
Mass and charge balanced.
Compounds:
- carbamoyl phosphate (MNXM138; chebi:58228), CH2NO5P, charge -2, SMILES [H]N([H])C(=O)OP(=O)([O-])[O-]
- dADP (MNXM735047; chebi:57667), C10H12N5O9P2, charge -3, SMILES NC1=NC=NC2=C1N=CN2[C@H]1C[C@H](O)[C@@H](COP(=O)([O-])OP(=O)([O-])[O-])O1
- dATP (MNXM286; chebi:61404), C10H12N5O12P3, charge -4, SMILES NC1=NC=NC2=C1N=CN2[C@H]1C[C@H](O)[C@@H](COP(=O)([O-])OP(=O)([O-])OP(=O)([O-])[O-])O1
- carbamate (MNXM742; chebi:13941), CH2NO2, charge -1, SMILES [H]N([H])C(=O)[O-]
EC numbers: 2.7.2.2 (carbamate kinase)

The same reaction in each source database:
- SABIO-RK 9983: dATP + Carbamate = Carbamoyl phosphate + dADP
